Purkinje cells
Organism: Homo sapiens
Source: UniProt tissue, tissue

Members (17):
1. AP3B2, FMR1, FXR1, FXR2, GABBR1, ICMT, INPP5A, NCKAP1, PLA2G3, PLEKHG4, PRAF2, RANBP9, RIMS2, SPRY3, VPS41, WDR73, WWC1